Regulon: RLM1 regulon
Species: Saccharomyces cerevisiae S288C
Database: Gene Ontology annotations (SGD)
Regulator gene: S000006010, Rlm1p

Activated targets (2):
- SED1 (S000002484), Sed1p: target of positive regulation of transcription by RNA polymerase II, mutant phenotype, during or as part of cellular response to heat, PMID 20398213
- HSP150 (S000003695), heat shock protein HSP150: target of positive regulation of transcription by RNA polymerase II, mutant phenotype, during or as part of cellular response to heat, PMID 20398213
